RHEA:67864: a 3-O-{beta-D-galactosyl-(1->3)-[N-acetyl-beta-D-glucosaminyl-(1->6)]-N-acetyl-alpha-D-galactosaminyl}-L-threonyl-[protein] + 3'-phosphoadenylyl sulfate = 3-O-{beta-D-galactosyl-(1->3)-[6-O-sulfo-N-acetyl-beta-D-glucosaminyl-(1->6)]-N-acetyl-alpha-D-galactosaminyl}-L-threonyl-[protein] + adenosine 3',5'-bisphosphate + H(+)

Left side:
- a 3-O-{beta-D-galactosyl-(1->3)-[N-acetyl-beta-D-glucosaminyl-(1->6)]-N-acetyl-alpha-D-galactosaminyl}-L-threonyl-[protein]: GENERIC:14420; reactive part O(3)-{beta-D-galactosyl-(1->3)-[N-acetyl-beta-D-glucosaminyl-(1->6)]-N-acetyl-alpha-D-galactosaminyl}-L-threonine residue (CHEBI:139607)
- 3'-phosphoadenylyl sulfate [3'-phosphonato-5'-adenylyl sulfate(4−)]: CHEBI:58339; formula C10H11N5O13P2S, charge -4; SMILES Nc1ncnc2c1ncn2[C@@H]1O[C@H](COP(=O)([O-])OS(=O)(=O)[O-])[C@@H](OP(=O)([O-])[O-])[C@H]1O
Right side:
- 3-O-{beta-D-galactosyl-(1->3)-[6-O-sulfo-N-acetyl-beta-D-glucosaminyl-(1->6)]-N-acetyl-alpha-D-galactosaminyl}-L-threonyl-[protein]: GENERIC:17370; reactive part O(3)-{beta-D-galactosyl-(1->3)-[6-O-sulfo-N-acetyl-beta-D-glucosaminyl-(1->6)]-N-acetyl-alpha-D-galactosaminyl}-L-threonine residue (CHEBI:176493)
- adenosine 3',5'-bisphosphate [adenosine 3',5'-bismonophosphate(4−)]: CHEBI:58343; formula C10H11N5O10P2, charge -4; SMILES Nc1ncnc2c1ncn2[C@@H]1O[C@H](COP(=O)([O-])[O-])[C@@H](OP(=O)([O-])[O-])[C@H]1O
- H(+) [hydron]: CHEBI:15378; formula H, charge 1; SMILES [H+]
Reaction SMILES (left to right): *N[C@H](C(*)=O)[C@@H](C)O[C@H]1O[C@H](CO[C@]2([H])O[C@H](CO)[C@@H](O)[C@H](O)[C@H]2NC(C)=O)[C@H](O)[C@H](O[C@@H]2O[C@H](CO)[C@H](O)[C@H](O)[C@H]2O)[C@H]1NC(C)=O.NC1=NC=NC2=C1N=CN2[C@@H]1O[C@H](COP(=O)([O-])OS(=O)(=O)[O-])[C@@H](OP(=O)([O-])[O-])[C@H]1O>>*N[C@H](C(*)=O)[C@@H](C)O[C@H]1O[C@H](CO[C@]2([H])O[C@H](COS(=O)(=O)[O-])[C@@H](O)[C@H](O)[C@H]2NC(C)=O)[C@H](O)[C@H](O[C@@H]2O[C@H](CO)[C@H](O)[C@H](O)[C@H]2O)[C@H]1NC(C)=O.NC1=NC=NC2=C1N=CN2[C@@H]1O[C@H](COP(=O)([O-])[O-])[C@@H](OP(=O)([O-])[O-])[C@H]1O.[H+]
Status: approved, chemically balanced.

Enzymes curated in Swiss-Prot (4 proteins, 2 organisms):
- Homo sapiens (Human): CHST4, Carbohydrate sulfotransferase 4 (Q8NCG5; physiological direction left-to-right; experimental; PMID:10330415, PMID:11439191, PMID:11726653, PMID:12107080); CHST2, Carbohydrate sulfotransferase 2 (Q9Y4C5; physiological direction left-to-right; experimental; PMID:11726653)
- Mus musculus (Mouse): Chst2, Carbohydrate sulfotransferase 2 (Q80WV3; physiological direction left-to-right; experimental; PMID:16227985); Chst4, Carbohydrate sulfotransferase 4 (Q9R1I1; physiological direction left-to-right; experimental; PMID:10435581, PMID:16227985)

Literature: PMID:16227985, PMID:12107080, PMID:11439191
